Organism: Helicobacter pylori (strain Shi470)

Sub-pathway: 5-aminolevulinate from L-glutamyl-tRNA(Glu)
Step 1 of 2: Glutamyl-tRNA reductase, gene hemA (HPSH_01245), UniProt B2US71, EC 1.2.1.70
  (S)-4-amino-5-oxopentanoate + tRNA(Glu) + NADP(+) = L-glutamyl-tRNA(Glu) + NADPH + H(+) [RHEA:12344]
  Evidence for the pathway: by sequence model
Step 2 of 2: Glutamate-1-semialdehyde 2,1-aminomutase, gene hemL (HPSH_01585), UniProt B2USD7, EC 5.4.3.8
  (S)-4-amino-5-oxopentanoate = 5-aminolevulinate [RHEA:14265]
  Cofactors: pyridoxal 5'-phosphate
  Location: Cytoplasm
  Evidence for the pathway: by sequence model

Sub-pathway: coproporphyrinogen-III from 5-aminolevulinate
Step 2 of 4: Porphobilinogen deaminase, gene hemC (HPSH_01235), UniProt B2US69, EC 2.5.1.61
  4 porphobilinogen + H2O = hydroxymethylbilane + 4 NH4(+) [RHEA:13185]
  Cofactors: dipyrromethane
  Evidence for the pathway: by sequence model
Step 4 of 4: Uroporphyrinogen decarboxylase, gene hemE (HPSH_03840), UniProt B2UTM1, EC 4.1.1.37
  uroporphyrinogen III + 4 H(+) = coproporphyrinogen III + 4 CO2 [RHEA:19865]
  Location: Cytoplasm
  Evidence for the pathway: by sequence model

Pathway: protoporphyrin-IX biosynthesis (porphyrin-containing compound metabolism) in Helicobacter pylori (strain Shi470).
